PARVG: innate immunity interactions
Curated in InnateDB. Organism: Homo sapiens.

AES interacts with PARVG (physical association). two hybrid, PMID 25416956